# rno-miR-344b-1-3p

Organism: Rattus norvegicus
Source: miRTarBase
Content: experimentally tested microRNA to target interactions; genes are those of the organism named

Repressed targets with strong evidence (1):
- Tlr2 (toll-like receptor 2): Luciferase reporter assay; PMID 28243080
